Curated chemical-gene interactions, Comparative Toxicogenomics Database
Organism: organism not stated

Interactions in context:
- the compound binds to and results in decreased activity of EDNRA protein (PMID 15477225, 16271043)

Compound: 5-(dimethylamino)-N-(3,4-dimethyl-5-isoxazolyl)-1-naphthalenesulfonamide (MeSH C085754)
